# V-type proton ATPase subunit F (VMA7, YGR020C, UniProt P39111); also called V-ATPase subunit F, V-ATPase 14 kDa subunit, Vacuolar proton pump subunit F

Organism: Saccharomyces cerevisiae S288C
General function: Energy production and conversion
Specific function: Subunit of the peripheral V1 complex of vacuolar ATPase essential for assembly or catalytic function. V-ATPase is responsible for acidifying a variety of intracellular compartments in eukaryotic cells

## Gene Ontology
Component: macromolecular complex; protein complex; proton-transporting two-sector ATPase complex, catalytic domain; proton-transporting V-type ATPase, V1 domain
Function: transporter activity; transmembrane transporter activity; substrate-specific transmembrane transporter activity; ion transmembrane transporter activity; cation transmembrane transporter activity; proton-transporting ATPase activity, rotational mechanism; inorganic cation transmembrane transporter activity; hydrogen ion transporting ATP synthase activity, rotational mechanism; monovalent inorganic cation transmembrane transporter activity; hydrogen ion transmembrane transporter activity
Process: nucleoside phosphate metabolic process; nucleotide metabolic process; purine nucleotide metabolic process; metabolic process; purine nucleotide biosynthetic process; purine nucleoside triphosphate biosynthetic process; purine ribonucleoside triphosphate biosynthetic process; ATP biosynthetic process; ATP synthesis coupled proton transport; nitrogen compound metabolic process; cellular nitrogen compound metabolic process; nucleobase, nucleoside, nucleotide and nucleic acid metabolic process; nucleobase, nucleoside and nucleotide metabolic process

## References
PMID 7929071, PMID 7929308, PMID 9290212, PMID 9169869, PMID 14562106